Rpl6: innate immunity interactions
Curated in InnateDB. Organism: Mus musculus.

Eed physically associates with Rpl6 (physical association). coimmunoprecipitation, stem cell, embryo, PMID 24457600